Role of lipid rafts in Coronavirus infection of the host cells is a multistep endocytic process characterized by a series of complex events tightly regulated in space and time
Coronavirus Interplay With Lipid Rafts and Autophagy Unveils Promising Therapeutic Targets. Katia Fecchi, et al. Front Microbiol. 2020;11:1821. PMC7431668, F1

Schematic representation of the role of lipid rafts in Coronavirus infection of the host cells is a multistep endocytic process characterized by a series of complex events tightly regulated in space and time. Step 1 Entry process of coronavirus into the host cells is initiated by the binding of the spike glycoprotein with the specific receptor (ACE2, APN/CD13) located into lipid rafts/caveolae. This interaction causes conformational changes of the viral particle, which trigger specific signaling events necessary for the viral entry mechanism. Step 2 Lipid rafts/caveolae-mediated endocytosis is followed by intracellular trafficking of virus particles in transport vesicles (early and late endosomes). The low pH in late endosomes induces a conformational change in coronavirus that mediates fusion of the viral envelope with the endosomal membrane. Step 3 Viral genomes are translated in two polyproteins, pp1a and pp1ab, which encode the non-structural viral proteins that form the replication transcription complex. This complex produces genomic RNA as well as multiple subgenomic mRNAs encoding structural proteins. Translation of mRNA encoding for the nucleocapsid proteins occurs in the cytoplasm where the newly synthesized proteins interact with new genomes to form ribonucleoprotein particles. In contrast, matrix, envelope and spike proteins translation occurs into the ER. Coronavirus uses also the autophagy machinery for replication and has evolved strategies to avoid autophagy-induced lysosomal degradation. Step 4 After assembly the progeny viral particles, virus-containing vesicles (smooth-wall vesicles) are budded and released into the extracellular environment through fusion with the plasma membrane (exocytosis). Alternatively, we speculate that coronavirus might utilize multivescicular bodies (MVBs) and take advantage of the exosomal pathway for egress.
